Lipopolysaccharide biosynthesis in Burkholderia thailandensis (strain ATCC 700388 / DSM 13276 / CCUG 48851 / CIP 106301 / E264)

Class: Bacterial outer membrane biogenesis

Member: 3-deoxy-manno-octulosonate cytidylyltransferase, gene kdsB (BTH_I0740), UniProt Q2T0K3, EC 2.7.7.38
  3-deoxy-alpha-D-manno-oct-2-ulosonate + CTP = CMP-3-deoxy-beta-D-manno-octulosonate + diphosphate [RHEA:23448]
  Location: Cytoplasm
  Evidence for the pathway: by sequence model
